GTF2H2C+2
Organism: Homo sapiens
Identifier: Q6P1K8
Protein name: General transcription factor IIH subunit 2-like protein

Regulation collected from pathway and interaction resources:
- Binding partners, no direction known: GTF2H3 [HINT, IntAct; PMID 33961781, 25416956]

Intercellular roles and location: intracellular